Organism: Pseudomonas fluorescens (strain SBW25)

Sub-pathway: UDP-4-deoxy-4-formamido-beta-L-arabinose from UDP-alpha-D-glucuronate
Step 1 of 3: Bifunctional polymyxin resistance protein ArnA, gene arnA (PFLU_3041), UniProt C3KAD2, EC 2.1.2.13, 1.1.1.305
  UDP-alpha-D-glucuronate + NAD(+) = UDP-beta-L-threo-pentopyranos-4-ulose + CO2 + NADH [RHEA:24702]
  UDP-4-amino-4-deoxy-beta-L-arabinose + (6R)-10-formyltetrahydrofolate = UDP-4-deoxy-4-formamido-beta-L-arabinose + (6S)-5,6,7,8-tetrahydrofolate + H(+) [RHEA:24706]
  Function: Bifunctional enzyme that catalyzes the oxidative decarboxylation of UDP-glucuronic acid (UDP-GlcUA) to UDP-4-keto-arabinose (UDP-Ara4O) and the addition of a formyl group to UDP-4-amino-4-deoxy-L-arabinose (UDP-L-Ara4N) to form UDP-L-4-formamido-arabinose (UDP-L-Ara4FN). The modified arabinose is attached to lipid A and is required for resistance to polymyxin and cationic antimicrobial peptides.
  Evidence for the pathway: by sequence model
Step 3 of 3: Bifunctional polymyxin resistance protein ArnA, gene arnA (PFLU_3041), UniProt C3KAD2, EC 2.1.2.13, 1.1.1.305
  UDP-alpha-D-glucuronate + NAD(+) = UDP-beta-L-threo-pentopyranos-4-ulose + CO2 + NADH [RHEA:24702]
  UDP-4-amino-4-deoxy-beta-L-arabinose + (6R)-10-formyltetrahydrofolate = UDP-4-deoxy-4-formamido-beta-L-arabinose + (6S)-5,6,7,8-tetrahydrofolate + H(+) [RHEA:24706]
  Evidence for the pathway: by sequence model

Pathway: UDP-4-deoxy-4-formamido-beta-L-arabinose biosynthesis (nucleotide-sugar biosynthesis) in Pseudomonas fluorescens (strain SBW25).
